2-Oxoglutarate (cpd00024) in ModelSEED biochemistry (part 3 of 3)

formula C5H4O5, charge -2, mass 144.0; SMILES O=C([O-])CCC(=O)C(=O)[O-]; InChIKey KPGXRSRHYNQIFN-UHFFFAOYSA-L

Synonyms: 2-Ketoglutaric acid; 2-ketoglutarate; 2-ketoglutaric acid; 2-oxoglutaric acid; 2-oxopentanedioate; 2-oxopentanedioic acid, ion(2-); 2-oxopentanedionate; 2-oxopentanedionic acid

KEGG C00026; MetaCyc 2-KETOGLUTARATE; ChEBI 16810; BiGG akg

- O2 + 2-Oxoglutarate + an-iNisup1sup-ethyladenine-in-DNA <=> CO2 + Succinate + H+ + Acetaldehyde + DNA-Adenines (rxn47584)
- O2 + 2-Oxoglutarate + UMP => Phosphate + CO2 + Succinate + 5'-dehydrouridine (rxn47621, EC 1.14.11.49)
- O2 + 2-Oxoglutarate + Luteoforol => 2 H2O + CO2 + Succinate + Luteolinidin (rxn47737)
- O2 + 2-Oxoglutarate + 4H-1-benzopyran-4-one, 5,8-dihydroxy-6,7-dimethoxy-2-(4-methoxyphenyl)- => CO2 + Succinate + Formaldehyde + H+ + 4H-1-benzopyran-4-one, 5,7,8-trihydroxy-6-methoxy-2-(4-methoxyphenyl)- (rxn47762)
- 2-Oxoglutarate + 2-hydroxy-4-amino butylate <=> L-Glutamate + 2-hydroxy-4-oxobutanoate (rxn47870)
- O2 + 2-Oxoglutarate + Donor-H2 + preandiloid C <=> H2O + CO2 + Succinate + Acceptor + andiconin (rxn47942)
- 2-Oxoglutarate + UDP-2-amino-4-acetamido-2,4,6-trideoxy-beta-L-idopyranose <=> L-Glutamate + UDP-2-acetamido-2,6-dideoxy-beta-L-arabino-hexos-4-ulose (rxn48067)
- 2 O2 + 2 2-Oxoglutarate + pentalenolactone D => H2O + 2 CO2 + 2 Succinate + pentalenolactone F (rxn48098, EC 1.14.11.36)
- 2 O2 + 2-Oxoglutarate + Donor-H2 + Fumitremorgin B <=> H2O + CO2 + Succinate + Verruculogen + Acceptor (rxn48119, EC 1.14.11.38)
- O2 + 2-Oxoglutarate + CPD-11512 <=> H2O + CO2 + Succinate + CPD-19723 (rxn48203)
- 2-Oxoglutarate + UDP-4-amino-D-fucose <=> L-Glutamate + UDP-4-oxo-6-deoxy-D-glucose (rxn48228)
- O2 + 2-Oxoglutarate + andilesin C => H2O + CO2 + Succinate + anditomin (rxn48447)
- O2 + 2-Oxoglutarate + gibberellin A20 => CO2 + Succinate + gibberellin A1 (rxn48599)
- O2 + 2-Oxoglutarate + a flavanone <=> H2O + CO2 + Succinate + a flavone (rxn48618)
- O2 + 2-Oxoglutarate + Resivit => H2O + CO2 + Succinate + H+ + (4S)-2,3-dehydroleucocyanidin (rxn48645)
- O2 + 2-Oxoglutarate + N(6)-methyl-L-lysyl(36)-[histone H3] <=> CO2 + Succinate + Formaldehyde + L-lysyl(36)-[histone H3] (rxn48646)
- O2 + 2-Oxoglutarate + 2-Trimethylaminoethylphosphonate => CO2 + Succinate + [(1R)-1-hydroxy-2-(trimethylamino)ethyl]phosphonate (rxn48679)
- O2 + 2-Oxoglutarate + L-aspartyl-[protein] <=> CO2 + Succinate + 3-hydroxy-L-aspartyl-[protein] (rxn48687)
- 2-Oxoglutarate + H+ + (R)-N(6)-lipoyl-L-lysyl-[dihydrolipoyllysine-residue succinyltransferase] <=> CO2 + (R)-N(6)-(S(8)-succinyldihydrolipoyl)-L-lysyl-[dihydrolipoyllysine-residue succinyltransferase] (rxn48738)
- O2 + 2-Oxoglutarate + Daturine => CO2 + Succinate + (6S)-6-hydroxyhyoscyamine (rxn48767)
- O2 + 2-Oxoglutarate + (6S)-6-hydroxyhyoscyamine => H2O + CO2 + Succinate + H+ + Scopolamine (rxn48786)
- O2 + 2-Oxoglutarate + Glutarate => CO2 + Succinate + (S)-2-Hydroxyglutarate (rxn48863)
- O2 + 2-Oxoglutarate + N6,N6,N6-Trimethyl-L-lysine => CO2 + Succinate + (3S)-3-hydroxy-N(6),N(6),N(6)-trimethyl-L-lysine (rxn48888)
- O2 + 2-Oxoglutarate + gibberellin A1 => CO2 + Succinate + gibberellin A8 (rxn48946)
- O2 + 2-Oxoglutarate + phytanoyl-CoA => CO2 + Succinate + 2-Hydroxyphytanoyl-CoA (rxn49029)
- O2 + 2-Oxoglutarate + L-lysyl-[collagen] <=> CO2 + Succinate + (5R)-5-hydroxy-L-lysyl-[collagen] (rxn49076)
- CoA + 2-Oxoglutarate + 2 oxidized [2Fe-2S]-[ferredoxin] <=> CO2 + H+ + Succinyl-CoA + 2 reduced [2Fe-2S]-[ferredoxin] (rxn49129)
- 2-Oxoglutarate + L-Amino acid <=> L-Glutamate + 2-Oxo acid (rxn49148)
- 2-Oxoglutarate + an alkane-alpha,omega-diamine <=> L-Glutamate + an omega-aminoaldehyde (rxn49195)
- O2 + 2-Oxoglutarate + 7-deoxycylindrospermopsin => CO2 + Succinate + Cylindrospermopsin (rxn49221)
- O2 + 2-Oxoglutarate + L-prolyl-[collagen] <=> CO2 + Succinate + trans-4-hydroxy-L-prolyl-[collagen] (rxn49239)
- 2-Oxoglutarate + dTDP-4-amino-4,6-dideoxy-D-glucose <=> L-Glutamate + dTDP-4-oxo-6-deoxy-D-glucose (rxn49255)
- ATP + 2-Oxoglutarate + H2CO3 <=> ADP + Phosphate + H+ + (S)-oxalosuccinate (rxn49348)
- O2 + 2-Oxoglutarate + N(6),N(6)-dimethyl-L-lysyl(36)-[histone H3] <=> CO2 + Succinate + Formaldehyde + N(6)-methyl-L-lysyl(36)-[histone H3] (rxn49432)
- O2 + 2-Oxoglutarate + L-prolyl-[collagen] <=> CO2 + Succinate + trans-3-hydroxy-L-prolyl-[collagen] (rxn49513)
- O2 + 2-Oxoglutarate + 16-Methoxy-2,3-dihydro-3-hydroxytabersonine => CO2 + Succinate + 11-O-Demethyl-17-O-deacetylvindoline (rxn49647)
- O2 + 2-Oxoglutarate + a methylated nucleobase within DNA <=> CO2 + Succinate + Formaldehyde + a nucleobase within DNA (rxn49946)
- O2 + 2-Oxoglutarate + DIBOA beta-D-glucoside => CO2 + Succinate + TRIBOA beta-D-glucoside (rxn50052)
- 2 O2 + 2-Oxoglutarate + 2 H+ + Donor-H2 + Fumitremorgin B <=> H2O + CO2 + Succinate + Verruculogen + Sulfur-Acceptors (rxn50450)
- O2 + 2-Oxoglutarate + 7-[(3S)-3-amino-3-carboxypropyl]wyosine(37) in tRNA(Phe) <=> CO2 + Succinate + 7-(2-hydroxy-3-amino-3-carboxypropyl)wyosine(37) in tRNA(Phe) (rxn50738)
- O2 + 2-Oxoglutarate + L-Lysine => CO2 + Succinate + (3S)-3-hydroxy-L-lysine (rxn51240)
- O2 + 2-Oxoglutarate + Ornithine => CO2 + Succinate + (3S)-3-hydroxy-L-ornithine (rxn51281)
- O2 + 2-Oxoglutarate + L-arginyl-[ribosomal protein uL16] <=> CO2 + Succinate + (3R)-3-hydroxy-L-arginyl-[ribosomal protein uL16] (rxn51405)
- 2-Oxoglutarate + [amino-group carrier protein]-C-terminal-gamma-(L-lysyl)-L-glutamate <=> L-Glutamate + [amino-group carrier protein]-C-terminal-N-(1-carboxy-5-oxopentan-1-yl)-L-glutamine (rxn51465)
- 2 O2 + 2 2-Oxoglutarate + N(6),N(6)-dimethyl-L-lysyl(36)-[histone H3] <=> 2 CO2 + 2 Succinate + 2 Formaldehyde + L-lysyl(36)-[histone H3] (rxn51479)
- O2 + 2-Oxoglutarate + L-Lysine => CO2 + Succinate + (4R)-4-hydroxy-L-lysine (rxn51545)
- O2 + 2-Oxoglutarate + a 3-methyl fatty acyl-CoA <=> CO2 + Succinate + a 2-hydroxy-3-methyl fatty acyl-CoA (rxn51838)
- O2 + 2-Oxoglutarate + 3-methylhexadecanoyl-CoA => CO2 + Succinate + 2-hydroxy-3-methylhexadecanoyl-CoA (rxn51839)
- O2 + 2-Oxoglutarate + [ribosomal protein S23]-L-proline <=> CO2 + Succinate + [ribosomal protein S23]-trans-3-hydroxy-L-proline (rxn52155)
- 2-Oxoglutarate + D-beta-Phenylalanine <=> L-Glutamate + Benzoyl acetate (rxn52444)
- O2 + 2-Oxoglutarate + 2-ethylhexyl sulfate => CO2 + Succinate + Sulfate + H+ + 2-ethylhexanal (rxn52477)
- O2 + 2-Oxoglutarate + L-prolyl-[hypoxia-inducible factor alpha subunit] <=> CO2 + Succinate + trans-4-hydroxy-L-prolyl-[hypoxia-inducible factor alpha subunit] (rxn52616)
- O2 + 2-Oxoglutarate + L-prolyl-[Skp1 protein] <=> CO2 + Succinate + trans-4-hydroxy-L-prolyl-[Skp1 protein] (rxn52721)
- O2 + 2-Oxoglutarate + an N(1)-methyladenosine in mRNA <=> CO2 + Succinate + Formaldehyde + an adenosine in mRNA (rxn52812)
- O2 + 2-Oxoglutarate + an N(6)-methyladenosine in mRNA <=> CO2 + Succinate + Formaldehyde + an adenosine in mRNA (rxn52813)
- O2 + 2-Oxoglutarate + an N(6)-methyl-2'-deoxyadenosine in DNA <=> CO2 + Succinate + Formaldehyde + a 2'-deoxyadenosine in DNA (rxn52814)
- 2-Oxoglutarate + L-3-Aminobutyryl-CoA <=> L-Glutamate + Acetoacetyl-CoA (rxn53047)
- 2-Oxoglutarate + L-Asparagine <=> L-Glutamate + 2-Oxosuccinamate (rxn53329)
- O2 + 2-Oxoglutarate + a 5-methyl-2'-deoxycytidine in DNA <=> CO2 + Succinate + a 5-hydroxymethyl-2'-deoxycytidine in DNA (rxn53342)
- 2-Oxoglutarate + [amino-group carrier protein]-C-terminal-gamma-(L-ornithyl)-L-glutamate <=> L-Glutamate + [amino-group carrier protein]-C-terminal-gamma-(L-glutamyl-5-semialdehyde)-L-glutamate (rxn53347)
- O2 + 2-Oxoglutarate + a 5-hydroxymethyl-2'-deoxycytidine in DNA <=> H2O + CO2 + Succinate + a 5-formyl-2'-deoxycytidine in DNA (rxn53577)
- O2 + 2-Oxoglutarate + a 5-formyl-2'-deoxycytidine in DNA <=> CO2 + Succinate + H+ + a 5-carboxyl-2'-deoxycytidine in DNA (rxn53578)
- O2 + 2-Oxoglutarate + L-histidyl-[ribosomal protein uL15] <=> CO2 + Succinate + (3S)-3-hydroxy-L-histidyl-[ribosomal protein uL15] (rxn53622)
- 2 O2 + 2 2-Oxoglutarate + 5-methylcytidine(34) in mitochondrial tRNA(Met) <=> H2O + 2 CO2 + 2 Succinate + 5-formylcytidine(34) in mitochondrial tRNA(Met) (rxn53642)
- O2 + 2-Oxoglutarate + [ribosomal protein uS12]-L-proline <=> CO2 + Succinate + [ribosomal protein uS12]-(3S)-3-hydroxy-L-proline (rxn53644)
- O2 + 2-Oxoglutarate + [ribosomal protein uS12]-(3S)-3-hydroxy-L-proline <=> CO2 + Succinate + [ribosomal protein uS12]-(3S)-3,4-dihydroxy-L-proline (rxn53645)
- O2 + 2-Oxoglutarate + L-histidyl-[protein] <=> CO2 + Succinate + (3S)-3-hydroxy-L-histidyl-[protein] (rxn53668)
- O2 + 2-Oxoglutarate + L-asparaginyl-[protein] <=> CO2 + Succinate + (3S)-3-hydroxy-L-asparaginyl-[protein] (rxn53669)
- O2 + 2-Oxoglutarate + L-histidyl-[ankyrin-repeat domain protein] <=> CO2 + Succinate + (3S)-3-hydroxy-L-histidyl-[ankyrin-repeat domain protein] (rxn53670)
- O2 + 2-Oxoglutarate + L-asparaginyl-[hypoxia-inducible factor alpha subunit] <=> CO2 + Succinate + (3S)-3-hydroxy-L-asparaginyl-[hypoxia-inducible factor alpha subunit] (rxn53671)
- O2 + 2-Oxoglutarate + L-asparaginyl-[ankyrin-repeat domain protein] <=> CO2 + Succinate + (3S)-3-hydroxy-L-asparaginyl-[ankyrin-repeat domain protein] (rxn53672)
- O2 + 2-Oxoglutarate + L-aspartyl-[protein] <=> CO2 + Succinate + (3S)-3-hydroxy-L-aspartyl-[protein] (rxn53673)
- O2 + 2-Oxoglutarate + L-aspartyl-[ankyrin-repeat domain protein] <=> CO2 + Succinate + (3S)-3-hydroxy-L-aspartyl-[ankyrin-repeat domain protein] (rxn53674)
- O2 + 2-Oxoglutarate + CPD-11512 <=> H2O + CO2 + Succinate + a (4S)-2,3-dehydroflavan-3,4-diol (rxn53700)
- O2 + 2-Oxoglutarate + an N(1)-methyladenosine in tRNA <=> CO2 + Succinate + Formaldehyde + an adenosine in tRNA (rxn53727)
- O2 + 2-Oxoglutarate + Palmitoyl-CoA => CO2 + Succinate + 2-hydroxyhexadecanoyl-CoA (rxn53732)
- O2 + 2-Oxoglutarate + Octanoyl-CoA => CO2 + Succinate + 2-hydroxyoctanoyl-CoA (rxn53733)
- O2 + 2-Oxoglutarate + Decanoyl-CoA => CO2 + Succinate + 2-hydroxydecanoyl-CoA (rxn53734)
- O2 + 2-Oxoglutarate + Isovaleryl-CoA => CO2 + Succinate + 2-hydroxy-3-methylbutanoyl-CoA (rxn53736)
- O2 + 2-Oxoglutarate + heptadecanoyl-CoA => CO2 + Succinate + 2-hydroxyheptadecanoyl-CoA (rxn53737)
- O2 + 2-Oxoglutarate + Icosanoyl-CoA => CO2 + Succinate + 2-hydroxyeicosanoyl-CoA (rxn53738)
- O2 + 2-Oxoglutarate + strcoa => CO2 + Succinate + 2-hydroxyoctadecanoyl-CoA (rxn53739)
- O2 + 2-Oxoglutarate + Lauroyl-CoA => CO2 + Succinate + 2-hydroxydodecanoyl-CoA (rxn53740)
- O2 + 2-Oxoglutarate + Myristoyl-CoA => CO2 + Succinate + 2-hydroxytetradecanoyl-CoA (rxn53741)
- O2 + 2-Oxoglutarate + Hexanoyl-CoA => CO2 + Succinate + 2-hydroxyhexanoyl-CoA (rxn53839)
- O2 + 2-Oxoglutarate + Butyryl-CoA => CO2 + Succinate + 2-hydroxybutanoyl-CoA (rxn53840)
- O2 + 2-Oxoglutarate + 3-methylnonanoyl-CoA => CO2 + Succinate + 2-hydroxy-3-methylnonanoyl-CoA (rxn53841)
- O2 + 2-Oxoglutarate + 3-methylundecanoyl-CoA => CO2 + Succinate + 2-hydroxy-3-methylundecanoyl-CoA (rxn53842)
- O2 + 2-Oxoglutarate + 3-methyldodecanoyl-CoA => CO2 + Succinate + 2-hydroxy-3-methyldodecanoyl-CoA (rxn53844)
- O2 + 2-Oxoglutarate + validoxylamine A => CO2 + Succinate + validoxylamine B (rxn53937)
- O2 + 2-Oxoglutarate + an N(2)-[(3R)-3-(2-saturated-acyloxy)acyl]-L-ornithine lipid <=> CO2 + Succinate + a 2-hydroxyornithine lipid (rxn53962)
- O2 + 2-Oxoglutarate + L-Arginyl-protein <=> CO2 + Succinate + (3R)-3-hydroxy-L-arginyl-[protein] (rxn54149)
- O2 + 2-Oxoglutarate + H+ + Cl- + L-threonyl-[peptidyl-carrier protein] <=> H2O + CO2 + Succinate + 4-chloro-L-threonyl-[peptidyl-carrier protein] (rxn54165)
- O2 + 2-Oxoglutarate + L-lysyl-[protein] <=> CO2 + Succinate + (3S)-3-hydroxy-L-lysyl-[protein] (rxn54232)
- O2 + 2-Oxoglutarate + L-lysyl-[protein] <=> CO2 + Succinate + 4-hydroxy-L-lysyl-[protein] (rxn54233)
- O2 + 2-Oxoglutarate + L-arginyl-[ribosomal protein eS6] <=> CO2 + Succinate + (3R)-3-hydroxy-L-arginyl-[ribosomal protein eS6] (rxn54234)
- O2 + 2-Oxoglutarate + L-arginyl-[RCC1 domain-containing protein] <=> CO2 + Succinate + (3R)-3-hydroxy-L-arginyl-[RCC1 domain-containing protein] (rxn54235)
- O2 + 2-Oxoglutarate + Scopoletin => CO2 + Succinate + Fraxetin (rxn54359)
- O2 + 2-Oxoglutarate + Feruloyl-CoA => CO2 + Succinate + (E)-6-hydroxyferuloyl-CoA (rxn54361)
- O2 + 2-Oxoglutarate + a 5'-end (N(7)-methyl 5'-triphosphoguanosine)-(N(6),2'-O-dimethyladenosine) in mRNA <=> CO2 + Succinate + Formaldehyde + a 5'-end (N(7)-methyl 5'-triphosphoguanosine)-(2'-O-methyladenosine) in mRNA (rxn54369)
- O2 + 2-Oxoglutarate + N(6)-methyladenosine in U6 snRNA <=> CO2 + Succinate + Formaldehyde + adenosine in U6 snRNA (rxn54370)
- O2 + 2-Oxoglutarate + a 5'-end (N(7)-methyl 5'-triphosphoguanosine)-(N(6),2'-O-dimethyladenosine) in U6 snRNA <=> CO2 + Succinate + Formaldehyde + a 5'-end (N(7)-methyl 5'-triphosphoguanosine)-(2'-O-methyladenosine) in U6 snRNA (rxn54371)
- 2 O2 + 2 2-Oxoglutarate + N(omega),N(omega)'-dimethyl-L-arginyl-[protein] <=> 2 CO2 + 2 Succinate + 2 Formaldehyde + L-Arginyl-protein (rxn54451)
- O2 + 2-Oxoglutarate + N(omega),N(omega)-dimethyl-L-arginyl-[protein] <=> CO2 + Succinate + Formaldehyde + N(omega)-methyl-L-arginyl-[protein] (rxn54452)
- O2 + 2-Oxoglutarate + N(omega)-methyl-L-arginyl-[protein] <=> CO2 + Succinate + Formaldehyde + L-Arginyl-protein (rxn54453)
- O2 + 2-Oxoglutarate + L-lysyl-[protein] <=> CO2 + Succinate + (5S)-5-hydroxy-L-lysyl-[protein] (rxn54454)
- 2 O2 + 2 2-Oxoglutarate + N(omega),N(omega)-dimethyl-L-arginyl-[protein] <=> 2 CO2 + 2 Succinate + 2 Formaldehyde + L-Arginyl-protein (rxn54475)
- O2 + 2-Oxoglutarate + N(omega),N(omega)'-dimethyl-L-arginyl-[protein] <=> CO2 + Succinate + Formaldehyde + N(omega)-methyl-L-arginyl-[protein] (rxn54476)
- O2 + 2-Oxoglutarate + a 5'-end methyltriphosphate-guanosine-ribonucleotide-snRNA <=> CO2 + Succinate + Formaldehyde + H+ + a 5'-end triphospho-guanosine-ribonucleotide-snRNA (rxn54550)
- ATP + 2-Oxoglutarate + 2-[(L-alanin-3-ylcarbamoyl)methyl]-3-(2-aminoethylcarbamoyl)-2-hydroxypropanoate <=> PPi + AMP + H+ + staphyloferrin B (rxn54618)
- 2-Oxoglutarate + p-Aminophenylalanine <=> L-Glutamate + 3-(4-aminophenyl)pyruvate (rxn54657)
- O2 + 2-Oxoglutarate + L-Lysine + H+ + Cl- => H2O + CO2 + Succinate + 4-chloro-L-lysine (rxn54752)
- O2 + 2-Oxoglutarate + L-gamma-glutamyl-L-propargylglycine => CO2 + Succinate + L-gamma-glutamyl-(3R)-L-beta-ethynylserine (rxn54756)
- O2 + 2-Oxoglutarate + MePn => CO2 + Succinate + Hydroxymethylphosphonate (rxn54801)
- 2 O2 + 2 2-Oxoglutarate + N(6),N(6)-dimethyl-L-lysyl(9)-[histone H3] <=> 2 CO2 + 2 Succinate + 2 Formaldehyde + L-lysyl(9)-[histone H3] (rxn54816)
- O2 + 2-Oxoglutarate + N(6),N(6)-dimethyl-L-lysyl(9)-[histone H3] <=> CO2 + Succinate + Formaldehyde + N(6)-methyl-L-lysyl(9)-[histone H3] (rxn54817)
- O2 + 2-Oxoglutarate + N(6)-methyl-L-lysyl(9)-[histone H3] <=> CO2 + Succinate + Formaldehyde + L-lysyl(9)-[histone H3] (rxn54818)
- 2 O2 + 2 2-Oxoglutarate + N(6),N(6),N(6)-trimethyl-L-lysyl(9)-[histone H3] <=> 2 CO2 + 2 Succinate + 2 Formaldehyde + N(6)-methyl-L-lysyl(9)-[histone H3] (rxn54819)
- O2 + 2-Oxoglutarate + N(6),N(6),N(6)-trimethyl-L-lysyl(9)-[histone H3] <=> CO2 + Succinate + Formaldehyde + N(6),N(6)-dimethyl-L-lysyl(9)-[histone H3] (rxn54820)
- 3 O2 + 3 2-Oxoglutarate + N(6),N(6),N(6)-trimethyl-L-lysyl(4)-[histone H3] <=> 3 CO2 + 3 Succinate + 3 Formaldehyde + L-lysyl(4)-[histone H3] (rxn54821)
- O2 + 2-Oxoglutarate + N(6),N(6),N(6)-trimethyl-L-lysyl(4)-[histone H3] <=> CO2 + Succinate + Formaldehyde + N(6),N(6)-dimethyl-L-lysyl(4)-[histone H3] (rxn54822)
- O2 + 2-Oxoglutarate + N(6),N(6)-dimethyl-L-lysyl(4)-[histone H3] <=> CO2 + Succinate + Formaldehyde + N(6)-methyl-L-lysyl(4)-[histone H3] (rxn54823)
- O2 + 2-Oxoglutarate + N(6)-methyl-L-lysyl(4)-[histone H3] <=> CO2 + Succinate + Formaldehyde + L-lysyl(4)-[histone H3] (rxn54824)
- 2 O2 + 2 2-Oxoglutarate + N(6),N(6),N(6)-trimethyl-L-lysyl(27)-[histone H3] <=> 2 CO2 + 2 Succinate + 2 Formaldehyde + N(6)-methyl-L-lysyl(27)-[histone H3] (rxn54825)
- O2 + 2-Oxoglutarate + N(6),N(6),N(6)-trimethyl-L-lysyl(27)-[histone H3] <=> CO2 + Succinate + Formaldehyde + N(6),N(6)-dimethyl-L-lysyl(27)-[histone H3] (rxn54826)
- O2 + 2-Oxoglutarate + N(6),N(6)-dimethyl-L-lysyl(27)-[histone H3] <=> CO2 + Succinate + Formaldehyde + N(6)-methyl-L-lysyl(27)-[histone H3] (rxn54827)
- 2 O2 + 2 2-Oxoglutarate + N(6),N(6),N(6)-trimethyl-L-lysyl(36)-[histone H3] <=> 2 CO2 + 2 Succinate + 2 Formaldehyde + N(6)-methyl-L-lysyl(36)-[histone H3] (rxn54828)
- O2 + 2-Oxoglutarate + N(6),N(6),N(6)-trimethyl-L-lysyl(36)-[histone H3] <=> CO2 + Succinate + Formaldehyde + N(6),N(6)-dimethyl-L-lysyl(36)-[histone H3] (rxn54829)
- 3 O2 + 3 2-Oxoglutarate + Gibberellin A12 => H2O + 3 CO2 + 3 Succinate + H+ + GA25 (rxn54928)
- 3 O2 + 2 2-Oxoglutarate + H+ + Gibberellin A12 => 2 H2O + 3 CO2 + 2 Succinate + gibberellin A9 (rxn54929)
- 3 O2 + 3 2-Oxoglutarate + Gibberellin A53 => H2O + 3 CO2 + 3 Succinate + H+ + GA17 (rxn54931)
- 3 O2 + 2 2-Oxoglutarate + H+ + Gibberellin A53 => 2 H2O + 3 CO2 + 2 Succinate + gibberellin A20 (rxn54932)
- O2 + 2-Oxoglutarate + Gibberellin A12 aldehyde => CO2 + Succinate + H+ + Gibberellin A12 (rxn54934)
- O2 + 2-Oxoglutarate + Gibberellin A14 aldehyde => CO2 + Succinate + H+ + Gibberellin A14 (rxn54935)
- O2 + 2-Oxoglutarate + an N(3)-methylcytidine in mRNA <=> CO2 + Succinate + Formaldehyde + a cytidine in mRNA (rxn54960)
- O2 + 2-Oxoglutarate + N(6)-methyl-L-lysyl-[protein] <=> CO2 + Succinate + Formaldehyde + L-lysyl-[protein] (rxn54961)
- O2 + 2-Oxoglutarate + 7-deoxycylindrospermopsin => CO2 + Succinate + 7-epi-cylindrospermopsin (rxn55093)
- 2-Oxoglutarate + Cadaverine <=> L-Glutamate + 5-Aminopentanal (rxn55096)
- O2 + 2-Oxoglutarate + N(6),N(6)-dimethyl-L-lysyl-[protein] <=> CO2 + Succinate + Formaldehyde + N(6)-methyl-L-lysyl-[protein] (rxn55160)
- O2 + 2-Oxoglutarate + N(6),N(6),N(6)-trimethyl-L-lysyl-[protein] <=> CO2 + Succinate + Formaldehyde + N(6),N(6)-dimethyl-L-lysyl-[protein] (rxn55161)
- O2 + 2-Oxoglutarate + Melatonin => CO2 + Succinate + 2-hydroxymelatonin (rxn55271)
- O2 + 2-Oxoglutarate + L-prolyl-[protein] <=> CO2 + Succinate + trans-4-hydroxy-L-prolyl-[protein] (rxn55474)
- O2 + 2-Oxoglutarate + L-Isoleucine => CO2 + Succinate + 3(1)-hydroxy-L-isoleucine (rxn55551)
- O2 + 2-Oxoglutarate + 3(1)-hydroxy-L-isoleucine => CO2 + Succinate + (4S)-3(1),4-dihydroxy-L-isoleucine (rxn55552)
- O2 + 2-Oxoglutarate + aculene D => H2O + CO2 + Succinate + aculene C (rxn55791)
- O2 + 2-Oxoglutarate + aculene B => H2O + CO2 + Succinate + aculene A (rxn55792)
- O2 + 2-Oxoglutarate + preaustinoid A1 => H2O + CO2 + Succinate + preaustinoid A2 (rxn55796)
- O2 + 2-Oxoglutarate + berkeleyone A => H2O + CO2 + Succinate + preaustinoid A (rxn55799)
- O2 + 2-Oxoglutarate + preaustinoid A2 => H2O + CO2 + Succinate + preaustinoid A3 (rxn55801)
- O2 + 2-Oxoglutarate + preaustinoid A1 => H2O + CO2 + Succinate + berkeleyone B (rxn55808)
- O2 + 2-Oxoglutarate + berkeleyone B => H2O + CO2 + Succinate + berkeleydione (rxn55809)
- 2 O2 + 2 2-Oxoglutarate + preaustinoid A => H2O + 2 CO2 + 2 Succinate + berkeleytrione (rxn55810)
- O2 + 2-Oxoglutarate + chrodrimanin C => H2O + CO2 + Succinate + verruculide A (rxn55833)
- O2 + 2-Oxoglutarate + verruculide A => CO2 + Succinate + chrodrimanin T (rxn55834)
- O2 + 2-Oxoglutarate + chrodrimanin H => H2O + CO2 + Succinate + chrodrimanin E (rxn55837)
- O2 + 2-Oxoglutarate + chrodrimanin E => CO2 + Succinate + chrodrimanin A (rxn55838)
- 2-Oxoglutarate + L-Kynurenine => H2O + L-Glutamate + Kynurenate (rxn55892)
- O2 + 2-Oxoglutarate + Primary-Alkyl-Sulfate-Esters <=> CO2 + Succinate + Sulfate + H+ + an_aldehyde (rxn55929)
- O2 + 2-Oxoglutarate + butyl sulfate => CO2 + Succinate + Sulfate + H+ + Butanal (rxn55930)
- O2 + 2-Oxoglutarate + pentyl sulfate => CO2 + Succinate + Sulfate + H+ + pentanal (rxn55931)
- O2 + 2-Oxoglutarate + hexyl sulfate => CO2 + Succinate + Sulfate + H+ + hexanal (rxn55932)
- O2 + 2-Oxoglutarate + heptyl sulfate => CO2 + Succinate + Sulfate + H+ + Heptanal (rxn55933)
- O2 + 2-Oxoglutarate + octyl sulfate => CO2 + Succinate + Sulfate + H+ + 1-Octanal (rxn55934)
- O2 + 2-Oxoglutarate + nonyl sufate => CO2 + Succinate + Sulfate + H+ + nonanal (rxn55935)
- O2 + 2-Oxoglutarate + decyl sulfate => CO2 + Succinate + Sulfate + H+ + Decanal (rxn55936)
- O2 + 2-Oxoglutarate + dodecyl sulfate => CO2 + Succinate + Sulfate + H+ + Dodecanal (rxn55937)
- O2 + L-Glutamate + 2-Oxoglutarate => CO2 + Succinate + 3-Hydroxy-L-glutamate (rxn55938)
- 2-Oxoglutarate + 3-Hydroxykynurenine => H2O + L-Glutamate + Xanthurenate (rxn55971)
- O2 + 2-Oxoglutarate + (3R)-3-farnesyl-6-hydroxy-2,3,5-trimethyl-4-oxocyclohexa-1,5-diene-1-carboxylate => CO2 + Succinate + (3R)-[(10S)-11-epoxyfarnesyl]-2,3,5-trimethyl-6-oxido-4-oxocyclohexa-1,5-diene-1-carboxylate (rxn56224)
- 2 O2 + 2-Oxoglutarate + asnovolin A => CO2 + Succinate + fumigatonoid A (rxn56238)
- O2 + 2-Oxoglutarate + fumigatonoid C => H2O + CO2 + Succinate + novofumigatonin (rxn56240)
- O2 + 2-Oxoglutarate + Jasmonate => CO2 + Succinate + E-12-hydroxyjasmonate (rxn56249)
- 2-Oxoglutarate + 3-Hydroxy-L-phenylalanine <=> L-Glutamate + 3-(3-hydroxyphenyl)pyruvate (rxn56254)
- O2 + 2-Oxoglutarate + prekainate => H2O + CO2 + Succinate + Kainic acid (rxn56325)
- 2 O2 + 2 2-Oxoglutarate + N(6),N(6)-dimethyl-L-lysyl(27)-[histone H3] <=> 2 CO2 + 2 Succinate + 2 Formaldehyde + L-lysyl(27)-[histone H3] (rxn56399)
- O2 + 2-Oxoglutarate + N(6)-methyl-L-lysyl(20)-[histone H4] <=> CO2 + Succinate + Formaldehyde + L-lysyl(20)-[histone H4] (rxn56400)
- O2 + 2-Oxoglutarate + N(6)-methyl-L-lysyl(27)-[histone H3] <=> CO2 + Succinate + Formaldehyde + L-lysyl(27)-[histone H3] (rxn56407)
- O2 + 2-Oxoglutarate + N-(7'-carboxy-7'-demethylgeranyl)-L-glutamate => H2O + CO2 + Succinate + Isodomoic acid A (rxn56479)
- O2 + 2-Oxoglutarate + N-geranyl-L-glutamate => H2O + CO2 + Succinate + dainate A (rxn56480)
- O2 + 2-Oxoglutarate + H+ + prekainate => H2O + CO2 + Succinate + kainate lactone (rxn56490)
- O2 + 2-Oxoglutarate + gibberellin A9 => CO2 + Succinate + GA41 (rxn56641)
- O2 + 2-Oxoglutarate + clavatol => CO2 + Succinate + hydroxyclavatol (rxn56850)
- 2-Oxoglutarate + GDP-D-glycero-alpha-D-manno-heptose <=> (S)-2-Hydroxyglutarate + GDP-D-glycero-4-keto-alpha-D-lyxo-heptose (rxn56879)
- 2-Oxoglutarate + (S)-2-Aminobutanoate <=> L-Glutamate + 2-Oxobutyrate (rxn56882)
- O2 + 2-Oxoglutarate + an N(3)-methyl-2'-deoxycytidine in single-stranded DNA <=> CO2 + Succinate + Formaldehyde + H+ + a 2'-deoxycytidine in single-stranded DNA (rxn56919)
- O2 + 2-Oxoglutarate + an N(3)-methyl-2'-deoxycytidine in double-stranded DNA <=> CO2 + Succinate + Formaldehyde + H+ + a 2'-deoxycytidine in double-stranded DNA (rxn56920)
- O2 + 2-Oxoglutarate + an N(1)-methyl-2'-deoxyadenosine in double-stranded DNA <=> CO2 + Succinate + Formaldehyde + H+ + a 2'-deoxyadenosine in double-stranded DNA (rxn56921)
- O2 + 2-Oxoglutarate + an N(1)-methyl-2'-deoxyadenosine in single-stranded DNA <=> CO2 + Succinate + Formaldehyde + H+ + a 2'-deoxyadenosine in single-stranded DNA (rxn56922)
- O2 + 2-Oxoglutarate + an N(1)-ethyl-2'-deoxyadenosine in single-stranded DNA <=> CO2 + Succinate + H+ + Acetaldehyde + a 2'-deoxyadenosine in single-stranded DNA (rxn56923)
- H2O + O2 + 2-Oxoglutarate + a 1,N(6)-etheno-2'-deoxyadenosine in single-stranded DNA <=> CO2 + Succinate + Glyoxal + a 2'-deoxyadenosine in single-stranded DNA (rxn56924)
- H2O + O2 + 2-Oxoglutarate + a 1,N(6)-etheno-2'-deoxyadenosine in double-stranded DNA <=> CO2 + Succinate + Glyoxal + a 2'-deoxyadenosine in double-stranded DNA (rxn56925)
- H2O + O2 + 2-Oxoglutarate + a 3,N(4)-etheno-2'-deoxycytidine in double-stranded DNA <=> CO2 + Succinate + Glyoxal + a 2'-deoxycytidine in double-stranded DNA (rxn56926)
- H2O + O2 + 2-Oxoglutarate + a 3,N(4)-etheno-2'-deoxycytidine in single-stranded DNA <=> CO2 + Succinate + Glyoxal + a 2'-deoxycytidine in single-stranded DNA (rxn56927)
- H2O + O2 + 2-Oxoglutarate + a 1,N(2)-etheno-2'-deoxyguanosine in single-stranded DNA <=> CO2 + Succinate + Glyoxal + a 2'-deoxyguanosine in single-stranded DNA (rxn56930)
- H2O + O2 + 2-Oxoglutarate + a 1,N(2)-etheno-2'-deoxyguanosine in double-stranded DNA <=> CO2 + Succinate + Glyoxal + a 2'-deoxyguanosine in double-stranded DNA (rxn56931)
- O2 + 2-Oxoglutarate + CPD-8581 <=> CO2 + Succinate + Formaldehyde + BCCP-monomers (rxn57014)
- O2 + 2-Oxoglutarate + Protein-N-omega-dimethyl-arginine <=> CO2 + Succinate + Formaldehyde + Cytochrome-c-N-O-methyl-arginines (rxn57027)
- O2 + 2-Oxoglutarate + Protein N6,N6-dimethyl-L-lysine <=> CO2 + Succinate + Formaldehyde + CPD-8581 (rxn57167)
- O2 + 2-Oxoglutarate + Protein-L-Arginines <=> CO2 + Succinate + 50S-Ribo-protein-L16-Hydroxylarginine (rxn57182)
- O2 + 2-Oxoglutarate + a (3R)-3-[(carboxylmethyl)amino]fatty acid <=> CO2 + Succinate + a (3R)-3-{[carboxy(hydroxy)methyl]amino}fatty acid (rxn57430)
- 2-Oxoglutarate + Spermidine <=> L-Glutamate + 1-(3-aminopropyl)-4-aminobutanal (rxn57518)
- O2 + 2-Oxoglutarate + hygromycin C => H2O + CO2 + Succinate + Hygromycin B (rxn57527)
- O2 + 2-Oxoglutarate + Rubisco-trimethylated-lysine <=> CO2 + Succinate + Formaldehyde + Protein N6,N6-dimethyl-L-lysine (rxn57839)
- O2 + 2-Oxoglutarate + Protein-L-Asparagine <=> CO2 + Succinate + (3S)-3-hydroxy-L-asparagine residue (rxn57882)
- O2 + 2-Oxoglutarate + (R)-3-{[carboxy(hydroxy)methyl]amino}butanoate => 2 H2O + 2 CO2 + Succinate + (3R)-3-isocyanylbutanoate (rxn57945)
- O2 + 2-Oxoglutarate + alpha-Kdo-(2->4)-alpha-Kdo-(2->6)-lipid A form C (P. putida) => CO2 + Succinate + alpha-Kdo-(2->4)-alpha-Kdo-(2->6)-lipid A form A (P. putida) (rxn58153)
- O2 + 2-Oxoglutarate + (1S)-1-[(2S)-2-amino-4-methylpentanamido]ethyl(methoxy)phosphinate => H2O + CO2 + Succinate + H+ + 1-[(2S)-2-amino-4-methylpentanamido]ethenyl(methoxy)phosphinate (rxn58369)
- O2 + 2-Oxoglutarate + 5-Methylcytosine-DNA <=> CO2 + Succinate + DNA-Hydroxymethyl-cytosines (rxn58410)
- 2 O2 + 2 2-Oxoglutarate + Protein-N-Nprime-omega-dimethyl-arginine <=> 2 CO2 + 2 Succinate + 2 Formaldehyde + Protein-L-Arginines (rxn58423)
- 2 O2 + 2 2-Oxoglutarate + (3S)-3-benzyl-4-methyl-3,4-dihydro-1H-1,4-benzodiazepine-2,5-dione => H2O + 2 CO2 + 2 Succinate + (-)-cyclopenin (rxn58437)
- 2 O2 + 2 2-Oxoglutarate + (R)-3-[(carboxylmethyl)amino]butanoate => 2 H2O + 3 CO2 + 2 Succinate + (3R)-3-isocyanylbutanoate (rxn58448)
- 2 O2 + 2 2-Oxoglutarate + Rubisco-trimethylated-lysine <=> 2 CO2 + 2 Succinate + 2 Formaldehyde + CPD-8581 (rxn58481)
- 2 O2 + 2 2-Oxoglutarate + a (3R)-3-[(carboxylmethyl)amino]fatty acid <=> 2 H2O + 3 CO2 + 2 Succinate + a (3R)-3-isocyanyl-fatty acid (rxn58531)
- 2 O2 + 2 2-Oxoglutarate + Protein-N-omega-dimethyl-arginine <=> 2 CO2 + 2 Succinate + 2 Formaldehyde + Protein-L-Arginines (rxn58583)
- 2 O2 + 2 2-Oxoglutarate + Protein N6,N6-dimethyl-L-lysine <=> 2 CO2 + 2 Succinate + 2 Formaldehyde + BCCP-monomers (rxn58649)
- O2 + 2-Oxoglutarate + a 2-methylthiocytosine32 in tRNA <=> CO2 + Succinate + Formaldehyde + 2-Thiocytosine-32-In-tRNAs (rxn58694)
- 3 O2 + 3 2-Oxoglutarate + Rubisco-trimethylated-lysine <=> 3 CO2 + 3 Succinate + 3 Formaldehyde + BCCP-monomers (rxn58796)
- 2 O2 + 2 2-Oxoglutarate + 4'-methoxycyclopeptin => H2O + 2 CO2 + 2 Succinate + (-)-4'-methoxycyclopenin (rxn58809)
- O2 + 2-Oxoglutarate + Protein-N-Nprime-omega-dimethyl-arginine <=> CO2 + Succinate + Formaldehyde + Cytochrome-c-N-O-methyl-arginines (rxn59080)
- O2 + 2-Oxoglutarate + demethoxysulfazecin => CO2 + Succinate + demethylsulfazecin (rxn59092)
- O2 + 2-Oxoglutarate + a (3R)-3-{[carboxy(hydroxy)methyl]amino}fatty acid <=> 2 H2O + 2 CO2 + Succinate + a (3R)-3-isocyanyl-fatty acid (rxn59217)
- O2 + 2-Oxoglutarate + H+ + Cl- + an (S)-3-hydroxy-3-methylglutaryl-ACPI domain within [CurA pks] <=> H2O + CO2 + Succinate (rxn59391)
- 2-Oxoglutarate + Pyoverdine I <=> L-Glutamate + 2-oxoglutarate-pyoverdine I (rxn59620)
- O2 + 2-Oxoglutarate + DNA-Hydroxymethyl-cytosines <=> H2O + CO2 + Succinate + a 5-formylcytosine in DNA (rxn59698)
- O2 + 2-Oxoglutarate + (11S,16S)-ent-kauran-11,16-epoxy-19-oate => CO2 + Succinate + (7S,11S,16S)-7-hydroxy-ent-kauran-11,16-epoxy-19-oate (rxn59701)
- O2 + 2-Oxoglutarate + 22,26-dihydroxycholesterol => CO2 + Succinate + 16alpha,22,26-trihydroxycholesterol (rxn59761)
- O2 + 2-Oxoglutarate + Protein-L-lysine <=> CO2 + Succinate + (3S)-3-hydroxy-L-lysine residue (rxn59804)
- 2 O2 + 2-Oxoglutarate + L-Ascorbate + Fumitremorgin B <=> H2O + CO2 + Succinate + Verruculogen (rxn59867)
- 2-Oxoglutarate + D-Lysine <=> L-Glutamate + (R)-2-amino-6-oxohexanoate (rxn59944)
- O2 + 2-Oxoglutarate + Cytochrome-c-N-O-methyl-arginines <=> CO2 + Succinate + Formaldehyde + Protein-L-Arginines (rxn59981)
- 2-Oxoglutarate + dTDP-4-amino-4-deoxy-3-methyl-beta-L-rhamnose <=> L-Glutamate + dTDP-4-dehydro-3-methyl-beta-L-rhamnose (rxn60005)
- O2 + 2-Oxoglutarate + (2R)-4-hydroxy-7-methoxy-3-oxo-3,4-dihydro-2H-1,4-benzoxazin-2-yl beta-D-glucopyranoside => CO2 + Succinate + TRIMBOA-beta-D-glucoside (rxn60067)
- O2 + 2-Oxoglutarate + L-Ascorbate + preandiloid C <=> H2O + CO2 + Succinate + andiconin (rxn60116)
- 2 O2 + 2 2-Oxoglutarate + 2 H+ + 2 Cl- + Hexanoyl-ACP <=> 2 H2O + 2 CO2 + 2 Succinate (rxn60196)
- O2 + 2-Oxoglutarate + Protein-Histidines <=> CO2 + Succinate + H+ + (3S)-3-hydroxy-L-histidine residue (rxn60256)
- 2-Oxoglutarate + L-Phenylglycine <=> L-Glutamate + Benzoylformate (rxn60335)
- O2 + 2-Oxoglutarate + a 5-formylcytosine in DNA <=> CO2 + Succinate + H+ + a 5-carboxycytosine in DNA (rxn60461)
- O2 + 2-Oxoglutarate + (R)-3-[(carboxylmethyl)amino]butanoate => CO2 + Succinate + (R)-3-{[carboxy(hydroxy)methyl]amino}butanoate (rxn60471)
- 2-Oxoglutarate + UDP-2-acetamido-3-amino-2,3-dideoxy-alpha-D-glucopyranose <=> L-Glutamate + UDP-2-deoxy-2-acetamido-3-dehydro-alpha-D-glucopyranose (rxn60535)
- O2 + 2-Oxoglutarate + N3-Methylcytosine-32-tRNA-Sers <=> CO2 + Succinate + Formaldehyde + H+ + 16S-rRNA-cytidine1402 (rxn60729)